Antidepressant-like effect of ginsenoside Rb1 on potentiating synaptic plasticity via the miR-134–mediated BDNF signaling pathway in a mouse model of chronic stress-induced depression
PMC9120625

Automatic matches of the figure's words to Homo sapiens gene names (unchecked): RB1, BDNF, GSK3B, CTNNB1
